Reaction: Heptosyl-glucosyl-heptosyl-heptosyl-kdo2-lipidA (MNXM147479) [side 1] + H(+) (MNXM1) [side 2] + ADP (MNXM40333) [side 2] + phosphate (MNXM9) [side 2] = Heptosyl-glucosyl-heptosyl-heptosyl-kdo2-lipidA (MNXM147479) [side 2] + ATP (MNXM3) [side 2] + H2O (WATER) [side 2]
Mass and charge balanced. Transport between compartments.
Compounds:
- Heptosyl-glucosyl-heptosyl-heptosyl-kdo2-lipidA (MNXM147479; biggM:hghhlipa)
- H(+) (MNXM1; mnx:PROTON), H, charge 1, SMILES [H+]
- ADP (MNXM40333; chebi:456216), C10H12N5O10P2, charge -3, SMILES NC1=NC=NC2=C1N=CN2[C@@H]1O[C@H](COP(=O)([O-])OP(=O)([O-])[O-])[C@@H](O)[C@H]1O
- phosphate (MNXM9; chebi:43474), HO4P, charge -2, SMILES [H]OP(=O)([O-])[O-]
- ATP (MNXM3; chebi:30616), C10H12N5O13P3, charge -4, SMILES NC1=NC=NC2=C1N=CN2[C@@H]1O[C@H](COP(=O)([O-])OP(=O)([O-])OP(=O)([O-])[O-])[C@@H](O)[C@H]1O
- H2O (WATER; mnx:WATER), H2O, charge 0, SMILES [H]O[H]

The same reaction in each source database:
- BiGG: ADP C10H12N5O10P2 [cytosol] + H+ [cytosol] + Phosphate [cytosol] + Heptosyl-glucosyl-heptosyl-heptosyl-kdo2-lipidA [periplasm] = ATP C10H12N5O13P3 [cytosol] + H2O H2O [cytosol] + Heptosyl-glucosyl-heptosyl-heptosyl-kdo2-lipidA [cytosol]

Names: Geobacter metallireucens modelified lipid A transport via ABC system (periplasm)

Source identifiers: BiGG GM1LIPAabcpp
MetaNetX MNXR100373
